Pathway figure: Extracellular-Matrix Mechanics Regulate the Ocular Physiological and Pathological Activities
Paper: Extracellular-Matrix Mechanics Regulate the Ocular Physiological and Pathological Activities. Ran Zhang, et al. J Ophthalmol. 2023;2023:7626920. PMC10386902, F2

Caption: Schematic effects induced by ECM stiffness and TGFβ regulating YAP/TAZ activity in HTM cells. (a) The increase in ECM stiffness promotes elevated intraocular pressure. (b) Ocular pathologic features of the eye with glaucoma compared to the normal eye. (c) Upregulation of ECM stiffness may regulate the formation of focal adhesion and actin skeleton rearrangement to improve YAP/TAZ activity and its nuclear translocation. Meanwhile, ECM stiffness activated TGFβ triggers ERK and ROCK signaling pathways, which also promotes the upregulation of YAP/TAZ activity. The transcription complex formed by YAP/TAZ and TEAD in the nucleus activates a variety of mechanically stimulated target genes (TGM2, FN, CRGF, PAI-1, vinculin, α-SMA, P-MLC, F-actin) to promote cell contractility and ECM remodeling in HTM, which can aggravate the tissue stiffness of HTM, lead to fibrotic phenotype, enhanced aqueous humor outflow resistance, increased IOP, and exacerbate the progression of glaucoma. In addition, the inhibition of the Wnt signaling pathway can promote RhoA to initiate downstream ECM stiffness-raising phenotype, finally leading to elevated IOP. CTGF: connective tissue growth factor. α-SMA: α-smooth muscle actin. COLA1: alpha-1 type I collagen. c-myc: the regulator genes and proto-oncogenes that code for transcription factors. TGM2: transglutaminase 2. P-MLC: phospho-myosin light chain. PAI-1: plasminogen activator inhibitor-1. F-actin: actin filaments. Vinculin: a membrane-cytoskeletal protein in focal adhesion plaques.
